Reaction: 1-(5-phospho-D-ribosyl)-ATP:diphosphate phospho-alpha-D-ribosyl-transferase
KEGG reaction R01071

Equation
1-(5-Phospho-D-ribosyl)-ATP + Diphosphate <=> ATP + 5-Phospho-alpha-D-ribose 1-diphosphate

Compounds
- ATP (C00002, C10H16N5O13P3)
- Diphosphate (C00013, H4P2O7)
- 5-Phospho-alpha-D-ribose 1-diphosphate (C00119, C5H13O14P3)
- 1-(5-Phospho-D-ribosyl)-ATP (C02739, C15H25N5O20P4)

Substrate-product pairs
- 5-Phospho-alpha-D-ribose 1-diphosphate / 1-(5-Phospho-D-ribosyl)-ATP (RC02819)
- ATP / 1-(5-Phospho-D-ribosyl)-ATP (RC03200)

Pathways
- Histidine metabolism (map00340)
- Metabolic pathways (map01100)
- Biosynthesis of secondary metabolites (map01110)
- Biosynthesis of amino acids (map01230)

Modules
- Histidine biosynthesis, PRPP => histidine (M00026)

Enzymes
- ATP phosphoribosyltransferase (EC 2.4.2.17)

Orthologs
- ATP phosphoribosyltransferase (hisG, K00765): budding yeast HIS1; Arabidopsis ATP-PRT2, ATP-PRT1; E. coli hisG
- ATP phosphoribosyltransferase regulatory subunit (hisZ, K02502)

Cross-references
- RHEA: 18476
